Organism: Mus musculus

Ligands in cell-cell communication lists:
- Arachidonic acid: listed by MEBOCOST; metabolite channel

Receptor: Kcnk4
Protein name: Potassium channel subfamily K member 4